The canonical and noncanonical NFKB pathway
RelB: an outlier in leukocyte biology. Patrick Millet, et al. J Leukoc Biol. 2013 Nov;94(5):941-951. PMC3800064, F2

Canonical signaling causes activation of IKKβ, which degrades (X) IκBα, releasing RelA-p50 heterodimers and allowing them to bind NF-κB sites. Among the genes up-regulated by this are RelB and p100. Canonical signaling also releases RelB-p50 heterodimers; however, these dimers are limited by p100. Noncanonical signaling degrades TRAF3, stabilizing NIK. IKKα is then activated, causing the phosphorylation of p100 and triggering its proteosomal processing into p52. The structure of RelB allows for binding to more diverse sites, as indicated by *NF-kB*.

Automatic matches of the figure's words to Homo sapiens gene names (unchecked): TRAF3, RELB, RELA
